MNXR170864: reaction in the MetaNetX namespace

Reaction: N-(acetyl)-sphing-4-enine + 1-octadecanoyl-2-(9Z-octadecenoyl)-sn-glycero-3-phospho-(1'-sn-glycerol) = 1-(9Z-octadecenoyl)-N-(acetyl)-sphing-4-enine + 1-octadecanoyl-sn-glycero-3-phospho-(1'-sn-glycerol)
Mass and charge balanced.
Compounds:
- N-(acetyl)-sphing-4-enine (MNXM1107513; chebi:46979), C20H39NO3, charge 0, SMILES CCCCCCCCCCCCC/C=C/[C@@H](O)[C@H](CO)NC(C)=O
- 1-octadecanoyl-2-(9Z-octadecenoyl)-sn-glycero-3-phospho-(1'-sn-glycerol) (MNXM73830; chebi:72845), C42H80O10P, charge -1, SMILES CCCCCCCC/C=C\CCCCCCCC(=O)O[C@H](COC(=O)CCCCCCCCCCCCCCCCC)COP(=O)([O-])OC[C@@H](O)CO
- 1-(9Z-octadecenoyl)-N-(acetyl)-sphing-4-enine (MNXM145609; chebi:76054), C38H71NO4, charge 0, SMILES CCCCCCCC/C=C\CCCCCCCC(=O)OC[C@H](NC(C)=O)[C@H](O)/C=C/CCCCCCCCCCCCC
- 1-octadecanoyl-sn-glycero-3-phospho-(1'-sn-glycerol) (MNXM739301; chebi:72827), C24H48O9P, charge -1, SMILES CCCCCCCCCCCCCCCCCC(=O)OC[C@@H](O)COP(=O)([O-])OC[C@@H](O)CO

The same reaction in each source database:
- Rhea 57148: 1-octadecanoyl-2-(9Z-octadecenoyl)-sn-glycero-3-phospho-(1'-sn-glycerol) + N-(acetyl)-sphing-4-enine = 1-octadecanoyl-sn-glycero-3-phospho-(1'-sn-glycerol) + 1-(9Z-octadecenoyl)-N-(acetyl)-sphing-4-enine
